Proinsulin and its biosynthetic pathway
Proinsulin and the Genetics of Diabetes Mellitus. Michael A. Weiss. J Biol Chem. 2009 Jul 17;284(29):19159-19163. PMC2740536, FIGURE 1

Proinsulin and its biosynthetic pathway. A, pathway of insulin biosynthesis beginning with preproinsulin (upper): signal peptide (gray), B-domain (blue), dibasic BC junction (green), C-domain (red), dibasic CA junction (green), and A-domain (red). In the ER, the unfolded prohormone undergoes specific disulfide pairing to yield native proinsulin (center). Cleavage of BC and CA junctions by prohormone convertases (PC1 and PC2) and carboxypeptidase E leads to mature insulin and the C-peptide (lower). SRP/SRP-R, signal recognition particle/signal recognition particle receptor. B, structural model of insulin-like moiety and disordered connecting peptide (dashed black line). The A- and B-domains are shown in red and blue, respectively; the disordered connecting domain is shown by the dashed black line. Cystines are labeled in yellow boxes. C, cellular pathway of insulin biosynthesis. Nascent proinsulin folds as a monomer in the rough ER (rER; left), wherein zinc ion concentration is low; in post-Golgi granules, proinsulin is processed by cleavage of the connecting peptide to yield mature insulin, and zinc-stabilized hexamers begin to assemble. Zinc-insulin crystals are observed in secretory granules. Upon secretion into the portal circulation (right), hexamers dissociate to yield bioactive insulin monomers. Although the structure of an isolated monomer resembles that of a crystallographic protomer, marked changes in conformation may be required for receptor binding. Native hexamer assembly and induced fit of the insulin monomer may provide complementary structural adaptations to the threat of toxic protein misfolding (, , ).

Candidate Homo sapiens genes, from OCR of the figure and alias matching: SRPRA, IK, UCN2
